UPK1A (Homo sapiens): relations recorded in Comparative Toxicogenomics Database
This database curates links between chemicals and genes. Its gene-to-gene pairs are inferred by rule, often only because both genes are linked to the same chemical, so the cited papers may not show a direct effect.

UPK1A has its expression controlled by NOG [PMID 27188386]; PPARA [PMID 19710929]; UPK1A-AS1 [PMID 33656867].
UPK1A is affected by 17beta-estradiol [PMID 19619570]; 2,3,7,8-tetrachlorodibenzodioxine [PMID 19619570, 21998131, 33387578]; 5-aza-2'-deoxycytidine [PMID 23300844]; Arsenic [PMID 32525701]; BKM120 [PMID 36139627]; Lactic Acid [PMID 30851411]; Resveratrol [PMID 23557933, 25888808]; aristolochic acid A [PMID 33212167]; benzo[a]pyrene [PMID 27901495]; cisplatin [PMID 23300844, 27392435]; dioxygen [PMID 24403227]; dorsomorphin [PMID 27188386]; ethylparaben [PMID 37690743]; mercury dibromide [PMID 26272509, 27188386]; methylmercury chloride [PMID 28001369]; p-chloromercuribenzoic acid [PMID 26272509, 27188386]; phenylmercury acetate [PMID 26272509, 27188386]; pirinixic acid [PMID 19710929]; silicon dioxide [PMID 25895662]; sotorasib [PMID 36139627]; trametinib [PMID 36139627]; urethane [PMID 28818685]; valproic acid [PMID 29154799].